SynGO synapse annotation of Lhfpl4
Organism: Mus musculus
Type: Gene Ontology causal activity model
Rationale: Background: Lhfpl4 is a transmembrane protein that is shown to 1) interact with GABAaRs and mediate the synaptic localization of these receptors. The authors hypothesize that Lhfpl4 should be cosidered an accesory protein like TARPs Fig.5: "Lhfpl4 is essential for synaptic GABAAR clustering" - "The γ2 subunit was co-localized with inhibitory presynaptic GAD65 in neurons treated with lentivirus containing only GFP (Mock, Figure 5B). The number of γ2-immunoreactive puncta was markedly reduced in LH4 shRNA-treated neurons (Figure 5B and C and Figure S3A) without changes in the size or signal intensity of the remaining puncta (Figure 5C)." - Since there are still GABARs present, but many of the synaptic puncta are removed this should point to less clustering of GABAaRs at postsynapse, not less GABAaRs on the plasma membrane. Fig.7: "Lhfpl4 is required for GABAAR-mediated synaptic transmission" Fig.8: "GABAAR-mediated synaptic transmission requires LH4 in adult hippocampus". Experimental description: - " Wild-type (C57BL/6J, Stock# 000664), the Cre-dependent Cas9 knockin mice (Platt et al., 2014) ..." - "Primary cultured hippocampal neurons were prepared as described previously (Tomita et al., 2004). Specifically, P0 mice were anesthetized on ice and decapitated. ..."

Annotated activities:
1. activity of Lhfpl4 [PMID 28279354]
   part of: neurotransmitter receptor localization to postsynaptic specialization membrane (occurs in GABA-ergic synapse (part of hippocampal formation)) [PMID 28279354]

Gene products: Lhfpl4